acetamiprid
Drosophila melanogaster, Comparative Toxicogenomics Database, MeSH C464485

Interactions in context:
- CYP6G1 protein affects the susceptibility to acetamiprid (PMID 12826097)
